methylglyoxal degradation VI (MetaCyc pathway; reactions matched in BKMS-react)

- lactaldehyde reductase (EC 1.1.1.77) [Escherichia coli K-12 fucO]: (R)-propane-1,2-diol + NAD+ = (R)-lactaldehyde + NADH
   note: natural substrates
   ids: KEGG R03080; MetaCyc RXN-8641; BRENDA BS188641
- lactaldehyde dehydrogenase (EC 1.2.1.22) [Escherichia coli K-12 aldA]; 2-oxoaldehyde dehydrogenase (NAD+) (EC 1.2.1.23); aldehyde dehydrogenase (NAD+) (EC 1.2.1.3) [Homo sapiens ALDH1A1, ALDH1B1, ALDH3A2, ALDH3B2, ALDH7A1, ALDH9A1, ALDH2; Mus musculus Aldh1a1, Aldh1a7, Aldh1b1, Aldh3a2, Aldh3b2, Aldh3b3, Aldh7a1, Aldh9a1, Aldh2; Saccharomyces cerevisiae S288C ALD2, ALD3, HFD1; Arabidopsis thaliana ALDH22A1, ALDH2B4, ALDH2B7, ALDH2C4, ALDH3F1, ALDH3H1, ALDH3I1, ALDH7B4; Bacillus subtilis subsp. subtilis str. 168 ywdH, aldX, dhaS, aldY]; no enzyme assigned: D-lactaldehyde + NAD+ + H2O = D-lactate + NADH + H+
   note: natural substrates
   ids: KEGG R01735; MetaCyc LACTALDEHYDE-OXI-RXN; SABIO-RK 548; BRENDA BS189164
- D-lactate dehydrogenase (cytochrome) (EC 1.1.2.4) [Saccharomyces cerevisiae S288C DLD1, DLD2, DLD3; Arabidopsis thaliana DLD]: (R)-lactate + oxidized c-type cytochrome = pyruvate + reduced c-type cytochrome + H+
   note: natural substrates, generic, protein
   ids: MetaCyc D-LACTATE-DEHYDROGENASE-CYTOCHROME-RXN
- methylglyoxal reductase (NADH) (EC 1.1.1.78) [Saccharomyces cerevisiae S288C ADH1]; glyoxylate reductase (NADP+) (EC 1.1.1.79) [Homo sapiens GRHPR; Mus musculus Grhpr; Saccharomyces cerevisiae S288C GOR1; Escherichia coli K-12 ghrA, ghrB; Arabidopsis thaliana GLYR1, GLYR2, HPR2, HPR3]: (R)-lactaldehyde + NAD+ = 2-oxopropanal + NADH + H+
   note: natural substrates
   ids: KEGG R02527; MetaCyc D-LACTALDEHYDE-DEHYDROGENASE-RXN; BRENDA BR22616
Gene names in square brackets are Swiss-Prot proteins with that EC number.